Automatic matches of the figure's words to Homo sapiens gene names (unchecked): CXCL2, CXCL3, CXCL9, CGAS, IFNA1, CXCL8, CXCL13, CXCL1, TRIM63, PF4, PPBP, CXCL6, CXCL11, CXCL5, CXCL10, TBK1, CXCL14, CXCL12

Caption: Schematic model of the evolution of CIN+ tumors. CIN creates an immune pressure in the nascent tumor cells due to the activation of the STING pathway and subsequent innate anti-tumor response. This immune pressure allows for the selection of CIN+ clones that have uncoupled genomic instability from the activation of the STING pathway activation and consequent immunostimulation. The resultant tumors are thus immunologically cold.
Paper: Suppression of tumor antigen presentation during aneuploid tumor evolution contributes to immune evasion. Reshmi Tripathi, et al. Oncoimmunology. 2019;8(11):1657374. PMC6791449, Figure 6
Pathway figure: Evolution of CIN+ tumors
